Type: antibody, approved drug

Targets:
activin A (antibody, binding; pKd 11.5; human)
activin AB (antibody, binding; pKd 8.9; human)

Ligand: garetosmab